CDCA5 (Homo sapiens): relations recorded in Comparative Toxicogenomics Database
Pathway Commons computed the links between genes from records about chemicals. Many just mean that two genes share a chemical or a treatment in the cited papers.

CDCA5 has its expression controlled by INS [PMID 28628672].
CDCA5 has its state changed by AQP7 [PMID 11972053, 32406909]; AQP9 [PMID 11972053, 19341753, 32406909]; AS3MT [PMID 28537708, 32406909]; CTSL [PMID 23968587, 32406909]; GSTO1 [PMID 16930657, 32406909]; PNP [PMID 12928150, 19248796, 32406909]; SLCO1B1 [PMID 16479312, 32406909].
CDCA5 is affected by 17beta-estradiol [PMID 19167446, 20106945, 25210133]; 2,3,7,8-tetrachlorodibenzodioxine [PMID 15328365, 16611356, 19684285, 19770486, 21570461, 22574217 and 1 more]; 2-palmitoylglycerol [PMID 37199045]; 3-isobutyl-1-methyl-7H-xanthine [PMID 28628672]; 5-fluorouracil [PMID 16709241]; CGP 52608 [PMID 28238834]; Dasatinib [PMID 20579391]; Enterolactone [PMID 19167446]; FR900359 [PMID 37730182]; Resveratrol [PMID 19167446]; Zinc deficiency [PMID 18593933, 22171008]; aflatoxin B1 [PMID 20106945]; all-trans-retinoic acid [PMID 33167477]; antimycin A [PMID 33512557]; aristolochic acid A [PMID 33212167]; arsenite(3-) [PMID 32406909]; azathioprine [PMID 22623647]; benzo[a]pyrene [PMID 19770486, 20064835, 20504355, 20713471, 27901495, 32234424 and 1 more]; benzo[a]pyrene diol epoxide I [PMID 19150397, 20382639]; bis(2-chloroethyl) sulfide [PMID 25102026]; bisphenol A [PMID 21786754, 25181051, 28628672, 29275510, 30903817, 33376534]; cadmium atom [PMID 21120746]; caffeine [PMID 35688186]; calcitriol [PMID 21592394]; cannabidiol [PMID 36519830].
CDCA5 is affected by cisplatin [PMID 27392435, 27594783]; cosmetic [PMID 33325755]; coumarin [PMID 35688186]; coumestrol [PMID 19167446]; cycloheximide [PMID 19684285]; cyclosporin A [PMID 20106945, 21632981, 25562108]; dexamethasone [PMID 28628672]; dibutyl phthalate [PMID 36828243]; dioxygen [PMID 26516004]; doxorubicin [PMID 30031762]; flame retardant [PMID 33325755]; genistein [PMID 18847459]; indometacin [PMID 28628672]; ivermectin [PMID 32959892]; leflunomide [PMID 28988120]; menadione [PMID 20044591]; methyl methanesulfonate [PMID 23649840]; nickel atom [PMID 25583101]; niclosamide [PMID 28284560]; palbociclib [PMID 22869556]; paracetamol [PMID 22230336, 33387578]; perfluorooctanoic acid [PMID 33325755, 36326898]; phytoestrogen [PMID 33325755]; plasticiser [PMID 33325755]; potassium dichromate [PMID 23718831].
CDCA5 is affected by propanal [PMID 26079696]; quercetin [PMID 21632981]; sodium arsenite [PMID 29301061, 34032870]; sunitinib [PMID 31533062]; testosterone [PMID 21592394]; troglitazone [PMID 19140230]; urethane [PMID 28818685]; valproic acid [PMID 19101580, 21427059]; zoledronic acid [PMID 28871336].
CDCA5 is in a complex with G3BP1; RORA.